# CcpA regulon

Organism: Bacillus licheniformis DSM 13
Source: RegPrecise 3
Regulator type: Transcription factor
Size: 193 genes in 85 operons
Method: comparative genomics reconstruction; positions are relative to the first gene's start codon

Regulated operons:
Operon citS-citT
  Site: TTGATAACGCTTTCGA at 1303 (score 4.5)
  citS (BLi00225): Two-component sensor kinase
  citT (BLi00224): Transcriptional regulatory protein
Operon yqgY
  Site: ATGAAAATGTTTACAT at -71 (score 4.8)
  yqgY (BLi02652): Uncharacterized short membrane protein
Operon yqgW
  Site: ATGAAAACGGTTAAAA at -66 (score 4.8)
  yqgW (BLi02654): Alkaliphily related protein
Operon acoR
  Site: TTGAAAGCGCTTTTAT at -51 (score 5.1)
  acoR (BLi00853): Transcriptional activator of acetoin dehydrogenase operon AcoR
Operon lrgA-lrgB
  Site: TTGAAAACGCTTTTTT at -68 (score 4.8)
  lrgA (BLi03037): Antiholin-like protein LrgA
  lrgB (BLi03036): LrgA-associated membrane protein LrgB
Operon cstA
  Site: ATGATTGCGCTTACAA at -62 (score 4.3)
  cstA (BLi03019): Carbon starvation-induced membrane protein
Operon drm-punA
  Site: GTGTAAACGGTTTATA at -99 (score 4.1)
  drm (BLi02500): Phosphopentomutase (EC 5.4.2.7)
  punA (BLi02499): Purine nucleoside phosphorylase (EC 2.4.2.1)
Operon mtlR
  Site: TTGACAGCGTTTTATG at -96 (score 4.2)
  mtlR (BLi00508): Mannitol operon activator, BglG family
Operon nupC-pdp
  Site: ATGTAAGCGAATACAT at -34 (score 4.6)
  nupC (BLi04228): Nucleoside permease NupC
  pdp (BLi04227): Pyrimidine-nucleoside phosphorylase (EC 2.4.2.2)
Operon mtlA-mtlF-mtlD
  Site: CTGTAAGCGTTTTAAT at -94 (score 4.4)
  mtlA (BLi00505): PTS family mannitol-permease II, BC component
  mtlF (BLi00506): PTS mannitol-specific enzyme IIA component
  mtlD (BLi00507): Mannitol-1-phosphate 5-dehydrogenase (EC 1.1.1.17)
Operon sdcS
  Site: TTGTAAGCGCTTTATA at -41 (score 4.9)
  sdcS (BLi00488): Sodium:dicarboxylate cotransporter; di- and tricarboxylate transporters
Operon xylA-xylB
  Site: TTGAAAGCGATTAATT at -109 (score 4.5)
  xylA (BLi04048): Xylose isomerase (EC 5.3.1.5)
  xylB (BLi04047): Xylulose kinase (EC 2.7.1.17)
Operon licR
  Site: TTGAAAGCGCAGTCAT at -122 (score 4.9)
  licR (BLi04090): Transcriptional antiterminator of lichenan operon, BglG family
Operon gmuB-gmuA-gmuC-gmuC-gmuD-gmuR
  Site: GTGAAAGCGCTTTTAA at -34 (score 4.8)
  gmuB (BLi02564): PTS system, cellobiose-specific IIB component (EC 2.7.1.69)
  gmuA (BLi02563): PTS system, cellobiose-specific IIA component (EC 2.7.1.69)
  gmuC (BLi02562): PTS system, cellobiose-specific IIC component (EC 2.7.1.69)
  gmuC (BLi02561): PTS system, cellobiose-specific IIC component (EC 2.7.1.69)
  gmuD (BLi02560): Beta-glucosidase (EC 3.2.1.21)
  gmuR (BLi02559): Transcriptional regulator of glucomannan utilization, GntR family
Operon ganA
  Site: TTGAAAGCGTTTTTAG at -72 (score 4.8)
  ganA (BLi00447): Beta-galactosidase (EC 3.2.1.23)
Operon acuA-acuB-acuC
  Site: ATGAAAACGCTTAATA at -69 (score 4.9)
  acuA (BLi03120): Acetyltransferase AcuA, acetyl-CoA synthetase inhibitor
  acuB (BLi03121): Component of the acetoin degradation regulation pathway
  acuC (BLi03122): Acetoin dehydrogenase
Operon araF-araG-araH
  Site: ATGTAAGCGCTTCAAA at -128 (score 4.8)
  araF (BLi00442): L-arabinose-binding periplasmic protein precursor AraF (TC 3.A.1.2.2)
  araG (BLi00443): L-arabinose transport ATP-binding protein AraG (TC 3.A.1.2.2)
  araH (BLi00444): L-arabinose transport system permease protein (TC 3.A.1.2.2)
Operon uxuA-fabG
  Site: ATGTAAGCGGATACTA at -118 (score 4.6)
  uxuA (BLi02116): Mannonate dehydratase (EC 4.2.1.8)
  fabG (BLi02115): D-mannonate oxidoreductase (EC 1.1.1.57)
Operon dapA-eutG-hop-pdxA
  Site: TTGAAAACGCTTTATA at -32 (score 4.9)
  dapA (BLi03702): Dihydrodipicolinate synthase family
  eutG (BLi03701): Alcohol dehydrogenase (EC 1.1.1.1)
  hop (BLi03700): Candidate type III effector Hop protein
  pdxA (BLi03699): 4-hydroxythreonine-4-phosphate dehydrogenase (EC 1.1.1.262)
Operon levD-levE-levF-levG-sacC
  Site: ATGAAAACGCTTAATA at -81 (score 4.9)
  levD (BLi02831): PTS-system fructose-specific enzyme IIA component (EC 2.7.1.69)
  levE (BLi02830): PTS-system fructose-specific enzyme IIB component (EC 2.7.1.69)
  levF (BLi02829): PTS-system fructose-specific enzyme IIC component (EC 2.7.1.69)
  levG (BLi02828): PTS system, mannose/fructose-specific IID component (EC 2.7.1.69)
  sacC (BLi02827): Levanase (EC 3.2.1.65)
Operon ylbP
  Site: AAAAAAGCGTTTACAA at -48 (score 4.5)
  ylbP (BLi01727): Uncharacterized N-acetyltransferase (EC 2.3.1.-)
Operon ykoM
  Site: TTGTAAGGGTTTTCAT at -59 (score 4.7)
  ykoM (BLi01493): Putative transcriptional regulator, MarR family
Operon sucC-sucD
  Site: ATGAAAGCGCAGTCTA at -53 (score 4.8)
  sucC (BLi01829): Succinyl-CoA ligase [ADP-forming] beta chain (EC 6.2.1.5)
  sucD (BLi01830): Succinyl-CoA ligase [ADP-forming] alpha chain (EC 6.2.1.5)
Operon bglP1-bglB
  Site: ATGAAAGCGTTGACAA at -297 (score 5.2)
  bglP1 (BLi04200): PTS system, beta-glucoside-specific enzyme II, ABC component
  bglB (BLi04199): Beta-glucosidase (EC 3.2.1.21); 6-phospho-beta-glucosidase (EC 3.2.1.86)
Operon rhiL-rhiF-rhiG-rhiN1-rhgR-yesT-yesU-yesV-yesW-BLi01377-yesT-yesX-yghZ-yesY-yesZ
  Sites: GAGTAAGCGTTTACAA at -37 (score 4.5); ATGTAAGCACTTACAA at -30 (score 4.8)
  rhiL (BLi01368): Putatuve rhamnogalacturonides ABC transporter, substrate-binding protein
  rhiF (BLi01369): Putatuve rhamnogalacturonides ABC transporter, permease component 1
  rhiG (BLi01370): Putatuve rhamnogalacturonides ABC transporter, permease component 2
  rhiN1 (BLi01371): Rhamnogalacturonyl hydrolase (EC 3.2.1.172)
  rhgR (BLi01372): Transcriptional regulator of rhamnogalacturonan utilization, AraC family
  yesT (BLi01373): Rhamnogalacturonan acetylesterase
  yesU (BLi01374): Hypothetical protein
  yesV (BLi01375): Putative integral inner membrane component
  yesW (BLi01376): Predicted rhamnogalacturonan lyase in rhamnose utilization cluster
  BLi01377: Hypothetical protein
  yesT (BLi01378): Rhamnogalacturonan acetylesterase
  yesX (BLi01379): Predicted rhamnogalacturonan lyase in rhamnose utilization cluster
  yghZ (BLi01380): Putative ion-channel protein
  yesY (BLi01381): Possible rhamnogalacturan acetylesterase
  yesZ (BLi01382): Beta-galactosidase (EC 3.2.1.23)
Operon msmX
  Site: GTTAAAGCGCTTACAT at -34 (score 4.6)
  msmX (BLi01052): Maltose/maltodextrin transport ATP-binding protein (EC 3.6.3.19)
Operon yqgX
  Site: TTTTAACCGTTTTCAT at -105 (score 4.4)
  yqgX (BLi02653): Similar to Hydroxyacylglutathione hydrolase, but in an organism lacking glutathione biosynthesis
Operon ganB
  Site: ATGAAAGCGTTTTCTT at -57 (score 5.3)
  ganB (BLi04276): Arabinogalactan endo-1,4-beta-galactosidase precursor (EC 3.2.1.89)
Operon glsA1
  Site: TTGAAAACGCTTATAT at -208 (score 4.9)
  glsA1 (BLi00274): Glutaminase (EC 3.5.1.2)
Operon abnA
  Site: AAGACAGCGCTTACAT at -94 (score 4.5)
  abnA (BLi03029): Arabinan endo-1,5-alpha-L-arabinosidase (EC 3.2.1.99)
Operon tctC-tctB-tctA
  Site: ATGAAAGCGATTACAA at -33 (score 5.1)
  tctC (BLi01241): Tricarboxylate transport protein TctC
  tctB (BLi01242): Tricarboxylate transport protein TctB
  tctA (BLi01243): Tricarboxylate transport membrane protein TctA
Operon araE
  Sites: TTGAAAGCGTTTAAAA at -178 (score 5.2); TTGAAAGCGCTTTTAT at -93 (score 5.1)
  araE (BLi02065): Arabinose-proton symporter
Operon dat
  Site: ATGTAAGCGTATACAA at -225 (score 5)
  dat (BLi02962): Branched-chain amino acid aminotransferase (EC 2.6.1.42)
Operon dagA
  Sites: ATGTAAGCGATTACAT at -107 (score 4.9); ATGAAAGCGTTATCTT at -33 (score 5.1)
  dagA (BLi04274): Putative amino acid transporter
Operon cspD
  Site: TTGAAAACGATTTCAA at -178 (score 5)
  cspD (BLi02332): Cold-shock protein, molecular chaperone, RNA-helicase co-factor
Operon yhaR
  Site: TTGTAAACGTATTCAC at -27 (score 4.5)
  yhaR (BLi01062): Enoyl-CoA hydratase (EC 4.2.1.17)
Operon manR
  Site: ATGTAAACGGTTACGT at -89 (score 4.5)
  manR (BLi02111): Transcriptional regulator of mannose utilization, BglG family
Operon rbsB-BH3447-BH3446
  Site: TTGTAAACGCTGTCTT at -41 (score 4.7)
  rbsB (BLi00439): ABC-type sugar transport system, periplasmic component
  BH3447 (BLi00440): Two-component sensor histidine kinase
  BH3446 (BLi00441): DNA-binding response regulator, AraC family
Operon mrp
  Site: TTGTAAACGAATACAA at -31 (score 4.5)
  mrp (BLi00172): Scaffold protein for [4Fe-4S] cluster assembly ApbC, MRP-like
Operon lcfA
  Site: ATGAAAGCGCTAACAA at 411 (score 5.4)
  lcfA (BLi03003): Long-chain-fatty-acid--CoA ligase (EC 6.2.1.3)
Operon gatC-gatA-gatB
  Site: ATGAAAGCGTTTACAA at -200 (score 5.5)
  gatC (BLi00730): Aspartyl (EC 6.3.5.6)/Glutamyl (EC 6.3.5.7) -tRNA amidotransferase subunit C
  gatA (BLi00731): Aspartyl (EC 6.3.5.6)/Glutamyl (EC 6.3.5.7) -tRNA amidotransferase subunit A
  gatB (BLi00732): Aspartyl (EC 6.3.5.6)/Glutamyl (EC 6.3.5.7) -tRNA amidotransferase subunit B
Operon sigL
  Site: TTAAAAGCGCTTTGAA at 250 (score 4.4)
  sigL (BLi03678): DNA-directed RNA polymerase sigma subunit SigL
Operon cccA
  Sites: ATGAAAGCGCTATTAT at -313 (score 4.9); TTGTAACCGTATTCAA at -186 (score 4.7)
  cccA (BLi02710): Membrane-attached cytochrome c550
Operon ackA
  Site: GTGAAAGCGTTAACAT at -168 (score 4.9)
  ackA (BLi03086): Acetate kinase (EC 2.7.2.1)
Operon acoA
  Site: ATGTAAGCGTTTGCTT at 415 (score 4.9)
  acoA (BLi00849): Acetoin dehydrogenase E1 component alpha-subunit (EC 1.2.4.-)
Operon acsA
  Site: TTGAAAGCGCTGCCAG at 6 (score 4.7)
  acsA (BLi03119): Acetyl-coenzyme A synthetase (EC 6.2.1.1)
Operon Aflv_2794
  Site: ATGTAAACGTATTTAA at -221 (score 4.5)
  Aflv_2794 (BLi02131): Pyruvate formate-lyase activating enzyme (EC 1.97.1.4)
Operon yngI-yngH-yngHB-yngG-yngF-yngE-acsA2
  Site: ATGAAAACGCTTTCTA at -35 (score 5.3)
  yngI (BLi02144): Long-chain fatty-acid-CoA ligase (EC 6.2.1.3)
  yngH (BLi02143): Biotin carboxylase of methylcrotonyl-CoA carboxylase (EC 6.3.4.14)
  yngHB (BLi02142): Biotin carboxyl carrier protein of methylcrotonyl-CoA carboxylase ( EC:6.4.1.2 )
  yngG (BLi02141): Hydroxymethylglutaryl-CoA lyase (EC 4.1.3.4)
  yngF (BLi02140): Methylglutaconyl-CoA hydratase (EC 4.2.1.18)
  yngE (BLi02139): Methylcrotonyl-CoA carboxylase carboxyl transferase subunit (EC 6.4.1.4)
  acsA2 (BLi02138): Acetoacetyl-CoA synthetase [leucine] (EC 6.2.1.16)
Operon glvA-glvR-glvC
  Site: TTGTAAACGCTTATAA at -29 (score 4.8)
  glvA (BLi00855): Maltose-6'-phosphate glucosidase (EC 3.2.1.122)
  glvR (BLi00856): Transcriptional activator of maltose utilization, RpiR family
  glvC (BLi00857): PTS system, maltose and glucose-specific IIC component (EC 2.7.1.69) / PTS system, maltose and glucose-specific IIB component (EC 2.7.1.69)
Operon licB-licC-licA-licH
  Site: ATGAAAACGGTTTCAT at -74 (score 5.2)
  licB (BLi04089): PTS system, lichenan-specific IIB component (EC 2.7.1.69); PTS system, cellobiose-specific IIB component (EC 2.7.1.69)
  licC (BLi04088): PTS system, lichenan-specific IIC component (EC 2.7.1.69)
  licA (BLi04087): PTS system, lichenan-specific IIA component (EC 2.7.1.69)
  licH (BLi04086): 6-phospho-beta-glucosidase (EC 3.2.1.86)
Operon fruR-fruK-fruA
  Site: ATGAAGGCGTTTCCAA at -29 (score 4.6)
  fruR (BLi01652): Transcriptional regulator of fructose utilization, DeoR family
  fruK (BLi01653): Tagatose-6-phosphate kinase (EC 2.7.1.144) / 1-phosphofructokinase (EC 2.7.1.56)
  fruA (BLi01654): PTS system fructose-specific enzyme II, ABC subunits (EC 2.7.1.69)
Operon sdhC-sdhA-sdhB-ysmA
  Site: ATGTACGCGTTTTCTT at -143 (score 4.4)
  sdhC (BLi02994): Succinate dehydrogenase cytochrome b558 subunit
  sdhA (BLi02993): Succinate dehydrogenase flavoprotein subunit (EC 1.3.99.1)
  sdhB (BLi02992): Succinate dehydrogenase iron-sulfur protein (EC 1.3.99.1)
  ysmA (BLi02991): 4-hydroxybenzoyl-CoA thioesterase, putative
Operon phoP-phoR
  Site: GTGAAAACGTTTATTT at -69 (score 4.3)
  phoP (BLi03059): Alkaline phosphatase synthesis transcriptional regulatory protein PhoP
  phoR (BLi03058): Phosphate regulon sensor protein PhoR (SphS) (EC 2.7.13.3)
Operon iolA-iolB
  Sites: GTGTAAACGTTTTATT at -196 (score 4.3); TTGTAAGCGTTTAATT at -132 (score 4.8)
  iolA (BLi04251): Methylmalonate-semialdehyde dehydrogenase [inositol] (EC 1.2.1.27)
  iolB (BLi04250): 5-deoxy-glucuronate isomerase (EC 5.3.1.-)
Operon iolC-iolD-iolE-iolF-iolG-iolH-iolI-iolJ
  Site: ATGGAAACGTTGTCAT at -176 (score 4.7)
  iolC (BLi04249): 5-keto-2-deoxygluconokinase (EC 2.7.1.92)
  iolD (BLi04248): Epi-inositol hydrolase (EC 3.7.1.-)
  iolE (BLi04247): Inosose dehydratase (EC 4.2.1.44)
  iolF (BLi04246): Minor myo-inositol transporter
  iolG (BLi04245): Myo-inositol 2-dehydrogenase 1 (EC 1.1.1.18)
  iolH (BLi04244): Xylose isomerase (EC 5.3.1.5)
  iolI (BLi04243): Inosose isomerase (EC 5.3.99.-)
  iolJ (BLi04242): Fructose-bisphosphate aldolase class II (EC 4.1.2.13)
Operon iolF
  Site: ATGATAACGCTTACAA at -108 (score 4.9)
  iolF (BLi00639): Minor myo-inositol transporter
Operon citM
  Site: ATGTAAGCGGATTCAT at -33 (score 4.9)
  citM (BLi00221): Mg(2+) Citrate transporter (TC 2.A.11.1.1)
Operon ndk
  Site: TTGAAAGCCTATACAT at -39 (score 4.5)
  ndk (BLi02408): Nucleoside diphosphate kinase (EC 2.7.4.6)
Operon abnB
  Site: ATGAAAGCGTTTTAAA at -30 (score 5.2)
  abnB (BLi04220): Alpha-N-arabinofuranosidase 2 (EC 3.2.1.55)
Operon gntR-gntK-gntP-gntZ
  Site: ATGAAAGTGTTTGCAT at -81 (score 4.7)
  gntR (BLi04286): Gluconate operon transcriptional repressor
  gntK (BLi04287): Gluconokinase (EC 2.7.1.12)
  gntP (BLi04288): H+:gluconate symporter
  gntZ (BLi04289): 6-phosphogluconate dehydrogenase, decarboxylating (EC 1.1.1.44)
Operon glpF-glpK
  Site: TTGACAACGCTTTCAC at -207 (score 4.5)
  glpF (BLi00994): Glycerol uptake facilitator protein
  glpK (BLi00995): Glycerol kinase (EC 2.7.1.30)
Operon mmgD
  Site: ATGTAAGCATTTTCTT at -115 (score 4.6)
  mmgD (BLi03062): Citrate synthase (si) (EC 2.3.3.1)
Operon kduI-kduD
  Site: TTGAAACCGTTACCAA at -75 (score 4.7)
  kduI (BLi03829): 4-deoxy-L-threo-5-hexosulose-uronate ketol-isomerase (EC 5.3.1.17)
  kduD (BLi03830): 2-deoxy-D-gluconate 3-dehydrogenase (EC 1.1.1.125)
Operon pta
  Site: GTGTAAACGTTATAAT at -104 (score 4.3)
  pta (BLi03997): Phosphate acetyltransferase (EC 2.3.1.8)
Operon bglP-bglH
  Site: ATGAAAGCGTTGACAT at -286 (score 5.1)
  bglP (BLi04215): PTS system, aryl-phospho-beta-glucoside-specific component IIABC (EC 2.7.1.69)
  bglH (BLi04214): Aryl-phospho-beta-D-glucosidase (EC 3.2.1.86)
Operon uxaC-exuM-exuR-uxaB-uxaA-BLi03511
  Sites: ATGTTAACGTTCACAT at -75 (score 4); TTGTTAACGTTAACAT at -43 (score 4.5)
  uxaC (BLi03516): Uronate isomerase (EC 5.3.1.12)
  exuM (BLi03515): Melibiose carrier protein, Na+/melibiose symporter
  exuR (BLi03514): Transcriptional repressor of hexuronate utilization operon, LacI family
  uxaB (BLi03513): Altronate oxidoreductase (EC 1.1.1.58)
  uxaA (BLi03512): Altronate hydrolase (EC 4.2.1.7)
  BLi03511: Polygalacturonase (EC 3.2.1.15)
Operon sacP-sacA
  Site: ATGAAAGCGTATTAAA at -154 (score 4.9)
  sacP (BLi04017): PTS sucrose-specific enzyme IIBC component
  sacA (BLi04016): Sucrose-6-phosphate hydrolase (EC 3.2.1.26)
Operon kdgK-kdgA-kdgT
  Site: TTGAAACCGGTACCAT at -36 (score 4.5)
  kdgK (BLi03827): 2-dehydro-3-deoxygluconate kinase (EC 2.7.1.45)
  kdgA (BLi03826): 4-Hydroxy-2-oxoglutarate aldolase (EC 4.1.3.16) / 2-dehydro-3-deoxyphosphogluconate aldolase (EC 4.1.2.14)
  kdgT (BLi03825): 2-keto-3-deoxygluconate permease (KDG permease)
Operon kdgR
  Site: TTGAAATCGGTTTCAA at -41 (score 4.7)
  kdgR (BLi03828): Transcriptional regulator of pectin utilization, LacI family
Operon apbA-yllA
  Site: TTGTAAACGCTTTTTT at -150 (score 4.6)
  apbA (BLi01728): 2-dehydropantoate 2-reductase (EC 1.1.1.169)
  yllA (BLi01729): Hypothetical membrane spanning protein
Operon glpQ-glpT
  Site: TTGACAGCGCTTCCAT at -203 (score 4.8)
  glpQ (BLi04254): Glycerophosphoryl diester phosphodiesterase, periplasmic (EC 3.1.4.46)
  glpT (BLi04255): MFS family major facilitator transporter, glycerol-3-phosphate:cation symporter
Operon glcD-glcF
  Sites: TTGAAAACGGGTTCTT at -96 (score 4.3); TTGAAAGCGTTTGATT at -49 (score 4.7)
  glcD (BLi00330): Glycolate dehydrogenase (EC 1.1.99.14), subunit GlcD
  glcF (BLi00329): Predicted glycolate dehydrogenase, 2-subunit type (EC 1.1.99.14), iron-sulfur subunit GlcF
Operon treP-treA-treR
  Site: GTGAAAACGCTTGCAG at 318 (score 4.6)
  treP (BLi00796): PTS system, trehalose-specific enzyme II, BC component (EC 2.7.1.69)
  treA (BLi00797): Trehalose-6-phosphate hydrolase (EC 3.2.1.93)
  treR (BLi00798): Transcriptional repressor of trehalose operon, GntR family
Operon citZ-icd-mdh
  Site: ATGTAAGCATTTTCTT at -115 (score 4.6)
  citZ (BLi03062): Citrate synthase (si) (EC 2.3.3.1)
  icd (BLi03061): Isocitrate dehydrogenase [NADP] (EC 1.1.1.42)
  mdh (BLi03060): Malate dehydrogenase (EC 1.1.1.37)
Operon araR
  Sites: CTGATAGCGATTTCAT at -265 (score 4); AAGAAAGCATTTTCCT at -239 (score 4)
  araR (BLi02061): Transcriptional repressor of arabinoside utilization operon, GntR family
Operon odhA-odhB
  Site: GTGGAAGCGTTTTTAT at -100 (score 4.3)
  odhA (BLi02260): 2-oxoglutarate dehydrogenase E1 component (EC 1.2.4.2)
  odhB (BLi02259): 2-oxoglutarate dehydrogenase E2 component
Operon galK-galE-galT
  Site: ATGAAAACGCTTCATT at -123 (score 4.6)
  galK (BLi04282): Galactokinase (EC 2.7.1.6)
  galE (BLi04283): UDP-glucose 4-epimerase (EC 5.1.3.2)
  galT (BLi04284): Galactose-1-phosphate uridylyltransferase (EC 2.7.7.10)
Operon araA-araB-araD-araM-araN-araP-araQ-abfA
  Site: TTGTAAGCGTTTTAAT at -65 (score 5)
  araA (BLi03028): L-arabinose isomerase (EC 5.3.1.4)
  araB (BLi03027): Ribulokinase (EC 2.7.1.16)
  araD (BLi03026): L-ribulose-5-phosphate 4-epimerase (EC 5.1.3.4)
  araM (BLi03025): Glycerol dehydrogenase (EC 1.1.1.6)
  araN (BLi03024): Alpha-arabinosides ABC transport system, substrate-binding protein
  araP (BLi03023): Alpha-arabinosides ABC transport system, permease protein 1
  araQ (BLi03022): Alpha-arabinosides ABC transport system, permease protein 2
  abfA (BLi03021): Alpha-N-arabinofuranosidase (EC 3.2.1.55)
Operon araB-araD
  Sites: AGGAAAATGCTTTCTT at -55 (score 4.1); ATGAAATCGCTATCAG at -29 (score 4.5)
  araB (BLi02062): Ribulokinase (EC 2.7.1.16)
  araD (BLi02063): L-ribulose-5-phosphate 4-epimerase (EC 5.1.3.4)
Operon ylbB-ylbC
  Site: ATGAAAGCGTTAAACT at -142 (score 4.5)
  ylbB (BLi01712): CBS domain protein
  ylbC (BLi01713): Uncharacterized secreted protein with SCP domain
Operon ytcP-ytcQ
  Site: TTGACAGCGCTTACAA at -97 (score 5.1)
  ytcP (BLi03169): ABC superfamily ATP binding cassette transporter, membrane protein
  ytcQ (BLi03168): Sugar ABC transporter substrate-binding protein
Operon msmE-msmF-msmG-melA
  Site: ATGAAAGCGCTTTTTA at -51 (score 4.9)
  msmE (BLi01140): Multiple sugar ABC transporter, substrate-binding protein
  msmF (BLi01141): Multiple sugar ABC transporter, membrane-spanning permease protein MsmF
  msmG (BLi01142): Multiple sugar ABC transporter, membrane-spanning permease protein MsmG
  melA (BLi01143): Alpha-galactosidase (EC 3.2.1.22)
Operon msmR
  Site: TTGAAAACTTTTACCT at -75 (score 4.2)
  msmR (BLi01139): Transcriptional regulator of alpha-galactoside utilization, LacI family
Operon pmi
  Site: AAGAAAGCGTTTTATT at -55 (score 4.5)
  pmi (BLi03822): Mannose-6-phosphate isomerase (EC 5.3.1.8)
Operon ganR
  Site: AATGAAGCGTTTTCAT at -148 (score 4.1)
  ganR (BLi04281): Galactose operon repressor, GalR-LacI family of transcriptional regulators

Biological process: Carbon catabolism
Effector: HPr, phosphocarrier protein
Regulator family: LacI
Regulator locus tag: BLi03125
Regulog: CcpA - Bacillales
